Text mining of the figure suggests these Homo sapiens genes: IFNAR1, IFNAR2, TYK2, JAK1, STAT2

Caption: Addition of IFNα or IFNβ to cells triggers a Jak-STAT signaling pathway which leads to tyrosine phosphorylation of STAT1 and STAT2. These dimerize and enter the nucleus through interactions with karyopherin alpha (KPNA) proteins. In the nucleus, a STAT1-STAT2-IRF9 complex activates IFN-stimulated response element (ISRE)-containing promoters. This leads to the upregulation of IFN stimulated genes such as MHC Class 1 and PKR. Ebola virus VP24 (eVP24) blocks interaction of phospho-STAT1 with KPNA proteins, preventing STAT1-STAT2 nuclear import. Marburg virus VP40 (mVP40) inhibits Jak1 function.
Paper: Innate Immune Evasion by Filoviruses. Christopher F. Basler. Virology. ;0:122-130. PMC4424075, Figure 3
Pathway figure: Innate Immune Evasion by Filoviruses
